Participants:
- asnovolin H [asnovolin H(1−)]: CHEBI:156465; formula C25H35O5, charge -1; SMILES CC1=C2O[C@@]3(C[C@]2(C)C(C)=C(C(=O)[O-])C1=O)[C@@H](C)CC[C@H]1C(C)(C)[C@@H](O)CC[C@@]13C
- A [hydrogen acceptor]: CHEBI:13193; formula R, charge 0; SMILES *
- chermesin D [chermesin D(1−)]: CHEBI:156464; formula C25H33O5, charge -1; SMILES CC1=C2O[C@@]3(C[C@]2(C)C(C)=C(C(=O)[O-])C1=O)[C@@H](C)CC[C@H]1C(C)(C)C(=O)CC[C@@]13C
- AH2 [hydrogen donor]: CHEBI:17499; formula H2R, charge 0; SMILES [H]*[H]
Reaction SMILES (left to right): [H][C@@]12CC[C@H](C)[C@@]3(C[C@]4(C)C(C)=C(C(=O)[O-])C(=O)C(C)=C4O3)[C@@]1(C)CC[C@H](O)C2(C)C.*>>[H][C@@]12CC[C@H](C)[C@@]3(C[C@]4(C)C(C)=C(C(=O)[O-])C(=O)C(C)=C4O3)[C@@]1(C)CCC(=O)C2(C)C.[H]*[H]
Status: approved, chemically balanced.

Enzymes curated in Swiss-Prot (1 proteins, 1 organisms):
- Aspergillus novofumigatus (strain IBT 16806): nvfC, Asnovolin H dehydrogenase nvfC (A0A2I1BSW8; physiological direction left-to-right; experimental; PMID:29968715)

Literature: PMID:29968715

These participants make up RHEA:67044: asnovolin H + A = chermesin D + AH2
